Proteomic identification of prognostic tumour biomarkers, using chemotherapy-induced cancer-associated fibroblasts
Proteomic identification of prognostic tumour biomarkers, using chemotherapy-induced cancer-associated fibroblasts. Maria Peiris-Pagès, et al. Aging (Albany NY). 2015 Oct;7(10):816-838. PMC4637208, F4

(A) Summary of changes observed in the expression of numerous metabolic enzymes after treatment with taxol for 48 h, as measured by quantitative proteomics. Taxol treatment increased the expression of enzymes involved in glycolysis, pentose phosphate, and hexosamine biosynthesis and lipid synthesis pathways in detriment of those involved in gluconeogenesis and mitochondrial metabolism (TCA cycle, oxidative phosphorylation, and mitochondrial β–oxidation). Enzymes that show amplified expression after taxol treatment are shown in red, and enzymes that are decreased are shown in green. Cellular metabolic pathways that may be up-regulated are boxed in red, and those that may be down-regulated are boxed in green. (B) Summary of changes observed in the expression of numerous autophagy and senescence-related proteins after treatment with taxol for 48 h, as measured by quantitative proteomics. Taxol amplified the expression of proteins involved in senescence, autophagy, mitophagy and vesicle formation and trafficking. Proteins that show increased expression after treatment are shown in red. (C) Ingenuity Pathway Analysis of azathioprine and taxol-treated hTERT-BJ1 fibroblasts predicted p53, TFEB and CCL5 to be activated in these cells.

Automatic matches of the figure's words to Homo sapiens gene names (unchecked): PGD, PGLS, G6PD, GPI, TKT, PFKP, ALDOA, GFPT1, GAPDH, FASN, ACOT9, PGK1, DLD, DLST, ACLY, ENO1, SUCLA2, ACO2, ECI2, CYCS, ACADM, COX17, PKM, PDHB, FH, ME2, LDHA, DNM1L, PSAP, M6PR, SCARB2, PCYOX1, CTSB, CTSD, SQSTM1, TFEB, CCL5
